L-phenylalanine degradation in Xanthomonas oryzae pv. oryzae (strain MAFF 311018)

Class: Amino-acid degradation

Sub-pathway: acetoacetate and fumarate from L-phenylalanine
Step 4 of 6: Homogentisate 1,2-dioxygenase, gene hmgA (XOO3845), UniProt Q2NYM7, EC 1.13.11.5
  homogentisate + O2 = 4-maleylacetoacetate + H(+) [RHEA:15449]
  Cofactors: Fe cation
  Function: Involved in the catabolism of homogentisate (2,5-dihydroxyphenylacetate or 2,5-OH-PhAc), a central intermediate in the degradation of phenylalanine and tyrosine. Catalyzes the oxidative ring cleavage of the aromatic ring of homogentisate to yield maleylacetoacetate.
  Evidence for the pathway: by sequence model
